# HTRA2
Organism: Homo sapiens
Identifier: O43464
Protein name: Serine protease HTRA2, mitochondrial

Regulation collected from pathway and interaction resources:
- BIRC6 (Dual E2 ubiquitin-conjugating enzyme/E3 ubiquitin-protein ligase BIRC6) inhibits HTRA2 [Cui2007, HINT, HPRD, InnateDB, SPIKE, Wang; PMID 15300255, 15507451, 36758104, 36758105, 36758106, 15200957, 15781261, 16713569]
- MAPK14 (Mitogen-activated protein kinase 14) acts on HTRA2 [HINT, HPRD, PhosphoPoint, PhosphoSite, SPIKE; PMID 10644717, 17906618, 21701785, 24662565, 16713569]
- BAK1 (Bcl-2 homologous antagonist/killer) activates HTRA2 [SIGNOR, SPIKE; PMID 14585074, 12232790]
- BAX (Apoptosis regulator BAX) activates HTRA2 [SIGNOR, SPIKE; PMID 14585074, 12232790]
- BID (BH3-interacting domain death agonist) acts on HTRA2 [Macrophage; PMID 15153524, 15475455]
- CDK5 (Cyclin-dependent kinase 5) activates HTRA2 [ELM, PhosphoSite, REACH, SIGNOR, Sparser, iPTMnet; PMID 21701498, 22675361]
- PINK1 (Serine/threonine-protein kinase PINK1, mitochondrial) activates HTRA2 [KEGG, REACH, SIGNOR, iPTMnet; PMID 17906618, 30013019]
- AKT1 (RAC-alpha serine/threonine-protein kinase) inhibits HTRA2 [PhosphoSite, SIGNOR, iPTMnet; PMID 17311912]
- AKT2 (RAC-beta serine/threonine-protein kinase) inhibits HTRA2 [PhosphoSite, SIGNOR, iPTMnet; PMID 17311912]
- AREL1 (Apoptosis-resistant E3 ubiquitin protein ligase 1) inhibits HTRA2 [SIGNOR; PMID 23479728]
- PARK7 (Parkinson disease protein 7) activates HTRA2 [SPIKE; PMID 19282869]
- Signalling regulators without a cited paper, each acts on HTRA2: MAPK12 [PhosphoSite, iPTMnet]
- ESR1 (Estrogen receptor) induces transcription of HTRA2 [TRRUST, DoRothEA confidence D; PMID 21486948]
- Phosphorylation at Ser142 by PINK1 [REACH, SIGNOR; PMID 17906618, 30013019]; MAPK12 [PhosphoSite]; MAPK14 [PhosphoSite]
- Phosphorylation at Ser212 by AKT1 [PhosphoSite, SIGNOR; PMID 17311912]; AKT2 [PhosphoSite, SIGNOR; PMID 17311912]
- Phosphorylation at Ser400 by CDK5 [PhosphoSite, REACH, SIGNOR, Sparser; PMID 21701498, 22675361]
- Binding partners, no direction known: BIRC7 [HINT, HPRD, IntAct, Lit-BM-17, SPIKE; PMID 11801603, 33961781, 26186194, 17145710]; CSN2 [HINT, HPRD; PMID 11583623, 15201285, 10971580]; DIABLO [HPRD, Lit-BM-17, SPIKE; PMID 11604410, 11606597, 16713569]; NDUFA13 [IntAct, Lit-BM-17, SPIKE; PMID 17297443]; RNPS1 [HINT, SPIKE; PMID 17353931, 31617661, 17145710]; TRAF2 [BioGRID, HINT; PMID 33229071, 20562859, 33961781]; USP7 [HPRD, SPIKE; PMID 16713569]

Intercellular roles and location: intracellular, transmembrane, transmembrane predicted
SIGNOR pathways: Parkinson